MNXR202815: reaction in the MetaNetX namespace

Reaction: adenosine 5'-tetraphosphate + AMP = ATP + ADP
Mass and charge balanced.
Compounds:
- adenosine 5'-tetraphosphate (MNXM1906; chebi:58450), C10H12N5O16P4, charge -5, SMILES NC1=NC=NC2=C1N=CN2[C@@H]1O[C@H](COP(=O)([O-])OP(=O)([O-])OP(=O)([O-])OP(=O)([O-])[O-])[C@@H](O)[C@H]1O
- AMP (MNXM728294; chebi:456215), C10H12N5O7P, charge -2, SMILES NC1=NC=NC2=C1N=CN2[C@@H]1O[C@H](COP(=O)([O-])[O-])[C@@H](O)[C@H]1O
- ATP (MNXM3; chebi:30616), C10H12N5O13P3, charge -4, SMILES NC1=NC=NC2=C1N=CN2[C@@H]1O[C@H](COP(=O)([O-])OP(=O)([O-])OP(=O)([O-])[O-])[C@@H](O)[C@H]1O
- ADP (MNXM40333; chebi:456216), C10H12N5O10P2, charge -3, SMILES NC1=NC=NC2=C1N=CN2[C@@H]1O[C@H](COP(=O)([O-])OP(=O)([O-])[O-])[C@@H](O)[C@H]1O

The same reaction in each source database:
- Rhea 78315: ADP + ATP = adenosine 5'-tetraphosphate + AMP
